Automatic matches of the figure's words to Homo sapiens gene names (unchecked): GEM, CTNNB1, METTL3, SRSF1
Automatic matches of the figure's words to Mus musculus gene names (unchecked): Gem, Ctnnb1, Mettl3, Srsf1

Caption: Model for the Gb3‐cSrc correlated mutant p53 signaling pathways. Increased ceramide (Cer) glycosylation by GCS in cancer cells exposed to anticancer drugs in turn increases Gb3‐cSrc association in GEMs and downstream expression of missense p53 mutant protein via the cSrc/β‐catenin signaling pathway and deleterious alteration of pre‐mRNA splicing, thus promoting cancer drug resistance. Conversely, inhibition of GCS with PDMP or Genz‐161, silencing Gb3 synthase with siGb3S, or impeding Gb3‐cSrc interaction with STxB upregulates wild‐type p53 expression and sensitizes cancer cells to anticancer drugs. Gb3 is associated with cSrc in GEMs, possibly owing in part to palmitoylation of Src proteins
Paper: Gb3‐cSrc complex in glycosphingolipid‐enriched microdomains contributes to the expression of p53 mutant protein and cancer drug resistance via β‐catenin–activated RNA methylation. Kartik R. Roy, et al. FASEB Bioadv. 2020 Nov;2(11):653-667. PMC7655095, F7
Pathway figure: The Gb3‐cSrc correlated mutant p53 signaling pathways
